A lipid-related gene of Caenorhabditis elegans (LIPID MAPS Proteome Database).

Similarity: Belongs to the phosphatidylethanolamine-binding protein family. {ECO:0000305}.
GO function: lipid binding (IEA)
GO component: mitochondrion (IDA)
Domains: Phosphatidylethanolamine-binding protein PEBP; Phosphatidylethanolamine-binding, conserved site

Together, these records describe F40A3.3, Protein F40A3.3 (Caenorhabditis elegans).